Complex: SLC6A4 homooligomer
Species: Homo sapiens
Database: CORUM
Description: Under physiological conditions, the serotonin transporter (SERT)1 mediates the selective re-uptake of 5-hydroxytryptamine (5-HT; serotonin) that has been released into the synaptic cleft by neurons. hSERT (SLC6A4) has to contain more than one domain important for oligomerization, viz. at least one each in the amino- and carboxyl-terminal halves of the transporter. Oligomer formation is required for efficient export of transporters from the ER, and point mutations that suppress oligomerization result in intracellular retention.
Functions: neurotransmitter transmembrane transporter activity; serotonin:sodium:chloride symporter activity; monoamine transmembrane transporter activity; monoamine transport
Drugs: The monoamine reuptake inhibitors amitriptyline, milnacipran, BTS 74,398, MDMA, UWA-101, UWA-12, nefazodone, S-MDMA, and tesofensine inhibit activity of SLC6A4 (PMID: 25810948).
Purification: fluorescent resonance energy transfer
Reference: PMID 14660642

Subunits (1):
- SLC6A4 (solute carrier family 6 member 4): Sodium-dependent serotonin transporter
